superpathway of avenacin A biosynthesis

Source: MetaCyc pathway diagram

Identifier: PWY-7476

Processes:
1. a reduced [NADPH-hemoprotein reductase] + β-amyrin + O2 => an oxidized [NADPH-hemoprotein reductase] + maniladiol + H2O
   catalysed by: cytochrome P450 dependent β-amyrin monooxygenase
2. maniladiol + O2 + NAD(P)H + H+ => 12,13β-epoxy-16β-hydroxy-β-amyrin + H2O + NAD(P)+
   catalysed by: cytochrome P450 dependent β-amyrin monooxygenase
3. NAD(P)H + H+ + β-amyrin + O2 => 12,13β-epoxy-β-amyrin + NAD(P)+ + H2O
   catalysed by: cytochrome P450 dependent β-amyrin monooxygenase
4. O2 + H+ + 12,13β-epoxy-β-amyrin + NAD(P)H => 12,13β-epoxy-16β-hydroxy-β-amyrin + H2O + NAD(P)+
   catalysed by: cytochrome P450 dependent β-amyrin monooxygenase
5. 12,13β-epoxy-16β-hydroxy-β-amyrin => monodeglucosyl des-acyl avenacin A
6. UDP-α-D-glucose + monodeglucosyl des-acyl avenacin A => H+ + des-acyl avenacin A + UDP
   catalysed by: avenacin A glucosyltransferase
7. benzoyl-β-D-glucopyranose + des-acyl avenacin A => avenacin A-2 + D-glucopyranose
   catalysed by: SCPL desacyl avenacin acyltransferase (small subunit SCPL1, large subunit SCPL1)
8. SAM + anthranilate => N-methylanthranilate + H+ + SAH
   catalysed by: anthranilate N-methyltransferase
9. UDP-α-D-glucose + N-methylanthranilate => UDP + N-methylanthraniloyl-β-D-glucopyranose
   catalysed by: UDP-glucose: acyl glucosyltransferase
10. des-acyl avenacin A + N-methylanthraniloyl-β-D-glucopyranose => avenacin A-1 + D-glucopyranose
   catalysed by: SCPL desacyl avenacin acyltransferase (small subunit SCPL1, large subunit SCPL1)
11. UDP-α-D-glucose + anthranilate => anthraniloyl-O-glucopyranose + UDP
   catalysed by: UDP-glucose: acyl glucosyltransferase; AtSGT1
12. anthraniloyl-O-glucopyranose + des-acyl avenacin A => D-glucopyranose + des-methyl avenacin A-1
   catalysed by: SCPL desacyl avenacin acyltransferase (small subunit SCPL1, large subunit SCPL1)
